Diethylstilbestrol
Mytilus galloprovincialis, Comparative Toxicogenomics Database, MeSH D004054

Diethylstilbestrol affects the phosphorylation of protein:
- MAPK1, STAT5A (PMID 15242752)

Diethylstilbestrol results in decreased phosphorylation of protein:
- STAT3 (PMID 15242752)

Interactions in context:
- Tamoxifen affects the reaction [Diethylstilbestrol affects the phosphorylation of MAPK1 protein] (PMID 15242752)
